3-hexenylacetate
Uraba lugens, Comparative Toxicogenomics Database, MeSH C425828

Effects on cell and tissue processes:
- [3-hexenylacetate results in increased sensory perception of chemical stimulus] which results in increased positive regulation of neuronal action potential, in Sensilla, Olfactory Receptor Neurons (PMID 25937382)
- 3-hexenylacetate results in increased sensory perception of chemical stimulus, in Sensilla, Olfactory Receptor Neurons (PMID 25937382)
